Compound: Ferimzone
KEGG compound C18579
Also called: (Z)-Ferimzone

[Properties]
  Formula: C15H18N4
  Exact mass: 254.1531
  Mol weight: 254.33

[Classification]
  Pesticides > Pesticides > Fungicides > Pyrimidine fungicides

[Cross-references]
  CAS: 89269-64-7
  PubChem: 124489253
  ChEBI: 81844
